Pathway: lipoprotein biosynthesis (N-acyl transfer)
Organism: Aquifex aeolicus (strain VF5)

Class: Protein modification

Member: Apolipoprotein N-acyltransferase, gene lnt (aq_819), UniProt O67000, EC 2.3.1.269
  N-terminal S-1,2-diacyl-sn-glyceryl-L-cysteinyl-[lipoprotein] + a glycerophospholipid = N-acyl-S-1,2-diacyl-sn-glyceryl-L-cysteinyl-[lipoprotein] + a 2-acyl-sn-glycero-3-phospholipid + H(+) [RHEA:48228]
  Location: Cell inner membrane; Multi-pass membrane protein
  Evidence for the pathway: by sequence model
